CCCP
KEGG compound C11164
Also called: Carbonyl cyanide m-chlorophenyl hydrazone

## Properties
Formula: C9H5ClN4
Exact mass: 204.0203
Mol weight: 204.61

## Cross-references
CAS: 555-60-2
PubChem: 13346
NIKKAJI: J13.752I
